tRNA Metabolism in Thermotoga maritima MSB8
Subsystem of OptFlux repository model iTZ479, a genome-scale metabolic model of Thermotoga maritima MSB8. It holds 22 reactions and 25 genes.

- L-Alanine + ATP + tRNA(Ala) => L-Alanyl-tRNA(Ala) + AMP + Diphosphate in the cytoplasm. Alanyl-tRNA synthetase (EC 6.1.1.7), encoded by TM_1396.
- L-Arginine + ATP + tRNA(Arg) <=> AMP + L-Arginyl-tRNA(Arg) + Diphosphate in the cytoplasm. Arginyl-tRNA synthetase reversible (EC 6.1.1.19), encoded by TM_1093.
- L-Aspartate + ATP + tRNA(Asp) => AMP + L-Aspartyl-tRNA(Asp) + Diphosphate in the cytoplasm. Aspartyl-tRNA synthetase (EC 6.1.1.12, 6.1.1.23), encoded by TM_1441.
- L-Aspartate + ATP + tRNA(Asn) => AMP + L-Aspartyl-tRNA(Asn) + Diphosphate in the cytoplasm. Aspartyl-tRNA synthetase (Asn) (EC 6.1.1, 6.1.1.12, 6.1.1.23), encoded by TM_1441.
- L-Aspartyl-tRNA(Asn) + ATP + L-Glutamine + H2O => ADP + L-Asparaginyl-tRNA(Asn) + L-Glutamate + H+ + Phosphate in the cytoplasm. aspartyl-tRNA(Asn) amidotransferase (EC 6.3.5.6), encoded by TM_1272 and TM_1273 and TM_0252.
- ATP + L-Glutamate + tRNA (Glu) => AMP + L-Glutamyl-tRNA(Glu) + Diphosphate in the cytoplasm. Glutamyl-tRNA synthetase (EC 6.1.1, 6.1.1.17, 6.1.1.24), encoded by TM_1875 or TM_1351.
- ATP + L-Glutamate + tRNA(Gln) => AMP + L-Glutamyl-tRNA(Gln) + Diphosphate in the cytoplasm. Glutamyl-tRNA synthetase (Gln) (EC 6.1.1.24), encoded by TM_1875 or TM_1351.
- ATP + L-Glutamine + L-Glutamyl-tRNA(Gln) + H2O => ADP + L-Glutaminyl-tRNA(Gln) + L-Glutamate + H+ + Phosphate in the cytoplasm. glutamyl-tRNA(Gln) amidotransferase (EC 6.3.5.7), encoded by TM_1272 and TM_1273 and TM_0252.
- ATP + L-Cysteine + tRNA(Cys) => AMP + L-Cysteinyl-tRNA(Cys) + Diphosphate in the cytoplasm. Cysteinyl-tRNA synthetase (EC 6.1.1.15, 6.1.1.16), encoded by TM_1410 or TM_0719.
- ATP + Glycine + tRNA(Gly) => AMP + Glycyl-tRNA(Gly) + Diphosphate in the cytoplasm. Glycyl-tRNA synthetase (EC 6.1.1.14), encoded by TM_0216 and TM_0217.
- ATP + L-Histidine + tRNA(His) => AMP + L-Histidyl-tRNA(His) + Diphosphate in the cytoplasm. Histidyl-tRNA synthetase (EC 6.1.1.21), encoded by TM_1090.
- ATP + L-Isoleucine + tRNA(Ile) => AMP + L-Isoleucyl-tRNA(Ile) + Diphosphate in the cytoplasm. Isoleucyl-tRNA synthetase (EC 6.1.1.5), encoded by TM_1361.
- ATP + L-Leucine + tRNA(Leu) => AMP + L-Leucyl-tRNA(Leu) + Diphosphate in the cytoplasm. Leucyl-tRNA synthetase (EC 6.1.1.4), encoded by TM_0168.
- ATP + L-Lysine + tRNA(Lys) => AMP + L-Lysine-tRNA (Lys) + Diphosphate in the cytoplasm. Lysyl-tRNA synthetase (EC 6.1.1.6), encoded by TM_1705.
- ATP + L-Methionine + tRNA(Met) => AMP + L-Methionyl-tRNA (Met) + Diphosphate in the cytoplasm. Methionyl-tRNA synthetase (EC 6.1.1.10), encoded by TM_1085.
- 10-Formyltetrahydrofolate + L-Methionyl-tRNA (Met) => N-Formylmethionyl-tRNA + H+ + 5,6,7,8-Tetrahydrofolate in the cytoplasm. Methionyl-tRNA formyltransferase (EC 2.1.2.9), encoded by TM_0528.
- ATP + L-Phenylalanine + tRNA(Phe) => AMP + L-Phenylalanyl-tRNA(Phe) + Diphosphate in the cytoplasm. Phenylalanyl-tRNA synthetase (EC 6.1.1.20), encoded by TM_0821 and TM_0822.
- ATP + L-Proline + tRNA(Pro) => AMP + Diphosphate + L-Prolyl-tRNA(Pro) in the cytoplasm. Prolyl-tRNA synthetase (EC 6.1.1.15), encoded by TM_0514.
- ATP + L-Serine + tRNA(Ser) => AMP + Diphosphate + L-Seryl-tRNA(Ser) in the cytoplasm. Seryl-tRNA synthetase (EC 6.1.1.11), encoded by TM_1379.
- ATP + tRNA(Trp) + L-Tryptophan => AMP + Diphosphate + L-Tryptophanyl-tRNA(Trp) in the cytoplasm. Tryptophanyl-tRNA synthetase (EC 6.1.1.2), encoded by TM_0492.
- ATP + tRNA(Tyr) + L-Tyrosine => AMP + Diphosphate + L-Tyrosyl-tRNA(Tyr) in the cytoplasm. tyrosyl-tRNA synthetase (EC 6.1.1.1), encoded by TM_0478.
- ATP + tRNA(Val) + L-Valine => AMP + Diphosphate + L-Valyl-tRNA(Val) in the cytoplasm. Valyl-tRNA synthetase (EC 6.1.1.9), encoded by TM_1817.